Reaction catalysed:
- Endonucleolytic cleavage to 5'-phosphomononucleotide and 5'-phosphooligonucleotide end-products
Cofactors recorded on its proteins: Mg(2+) (1)

Swiss-Prot proteins (1 in 1 organisms):
- Serratia marcescens: nucA (P13717)

This is EC 3.1.30.2, Serratia marcescens nuclease.
Other names: endonuclease (Serratia marcescens)
Class: Hydrolases (EC 3.-.-.-) > Acting on ester bonds (EC 3.1.-.-) > Endoribonucleases active with either ribo- or deoxyribonucleic acids and producing 5'-phosphomonoesters (EC 3.1.30.-)
Comments:
- Hydrolyzes double- or single-stranded substrate.
- Similar enzymes: silkworm nuclease, potato nuclease, Azotobacter nuclease.
- Formerly EC 3.1.4.9.
